ibotenate (cpd46442) in ModelSEED biochemistry

formula C5H5N2O4, charge -1, mass 158.113; SMILES [NH3+][C@H](C(=O)[O-])c1cc(=O)[n-]o1; InChIKey QXNIKYCOLYCUFM-BYPYZUCNSA-M

Synonyms: (S)-2-amino-2-(3-hydroxyisoxazol-5-yl)acetate; ibotenic acid

MetaCyc CPD-23410

Formed in:
- O2 + Tricholomic acid + Reduced flavin <=> 2 H2O + 2 H+ + Flavin + ibotenate (rxn57578)
Consumed in:
- H+ + ibotenate => CO2 + Muscimol (rxn57511)